Pathway figure: Regulation of Jasmonate-mediated Plant Responses in Arabidopsis
Paper: Regulation of Jasmonate-mediated Plant Responses in Arabidopsis. ALESSANDRA DEVOTO, et al. Ann Bot. 2003 Sep;92(3):329-337. PMC4257513, F1

Caption: Fig. 1. Model for the octadecanoid biosynthetic pathway following wounding or pest attack and in pollen development. The activation of a phospholipase (PLD or DAD1) may result from the elicitation of a membrane receptor. Abbreviations for enzyme names are in bold and underlined: AOC, allene oxide cyclase; AOS, allene oxide synthase; DAD1, defective anther dehiscence1; JMT, S -adenosyl-l-methionine:jasmonic acid carboxyl methyltransferase; LOX, lipoxygenase; OPR3, OPDA reductase3; PLD, phospholipase. Abbreviations for names of intermediates are in bold: 13-HPOT, 13-hydroperoxylinolenic acid; OPC 8 : 0, 3-oxo-2(2′pentenyl)-cyclopentane-1-octanoic acid; OPDA, 12-oxo-phytodienoic acid.
